MNXR157552: GDP-mannose 3,5 epimerase

Reaction: GDP-L-galactose (MNXM1093017) = GDP-alpha-D-mannose (MNXM1104188)
Not balanced or not checked.
Compounds:
- GDP-L-galactose (MNXM1093017; biggM:gdpgal)
- GDP-alpha-D-mannose (MNXM1104188; chebi:57527), C16H23N5O16P2, charge -2, SMILES NC1=NC2=C(N=CN2[C@@H]2O[C@H](COP(=O)([O-])OP(=O)([O-])O[C@H]3O[C@H](CO)[C@@H](O)[C@H](O)[C@@H]3O)[C@@H](O)[C@H]2O)C(=O)N1

The same reaction in each source database:
- BiGG GDPMEP_c (GDP-mannose 3,5 epimerase): GDP-L-galactose = GDP-D-mannose
